RAB34 (Homo sapiens): relations recorded in Comparative Toxicogenomics Database
Gene-to-gene relations here were derived automatically, often by joining two papers through a shared chemical. They need not mean that one gene acts on the other.

RAB34 has its expression controlled by FGF2 [PMID 37664457].
RAB34 is affected by 1-nitropyrene [PMID 19041380]; Arsenic [PMID 25304211]; FR900359 [PMID 37730182]; acrolein [PMID 32699268, 32845096]; alpha-pinene [PMID 32699268]; aristolochic acid A [PMID 33212167]; cadmium atom [PMID 23369406]; carbamazepine [PMID 25979313]; carcinogenic agent [PMID 22269147]; ivermectin [PMID 32959892]; mutagen [PMID 22269147]; ozone [PMID 32699268, 32845096]; valproic acid [PMID 23179753, 24935251, 25979313, 29154799]; volatile organic compound [PMID 32699268].